Liver Proteome Profile of Growth Restricted and Appropriately Grown Newborn Wistar Rats Associated With Maternal Undernutrition
Liver Proteome Profile of Growth Restricted and Appropriately Grown Newborn Wistar Rats Associated With Maternal Undernutrition. Polyxeni-Maria Sarli, et al. Front Endocrinol (Lausanne). 2021;12:684220. PMC8195994, F7

Ingenuity Pathway Analysis of DEPs between FGR vs. Control group. Inhibition of apelin liver signaling pathway. (z = −2.2, p = 8.5e-5).

Automatic matches of the figure's words to Homo sapiens gene names (unchecked): FAS, IRS1, TNF, APLN, APLNR, PDGFRB
